Text mining of the figure suggests these Homo sapiens genes: GSDMD, BAX, CGAS, AIM2, TFAM, IRF3, IRF7, MYD88, CCL2, TNF

Caption: mtDNA retrograde signalling. mtDNA is located in the mitochondrial matrix, but under triggers such as metabolic disorders, defective mitophagy, ROS, and genetic replication errors, it can be released into the cytoplasm, where it can initiate inflammatory pathways, particularly the STING pathway, inducing pro-inflammatory cytokine expression. Co-leakage with TFAM leads to LC3-mediated autophagy to clear cytoplasmic mtDNA. Autophagy itself can inhibit NRPL3, thereby activating TRL9 and amplifying proinflammatory cytokines. Released mtDNA can enter the nucleus and integrate into the genome, generating an unstable nuclear genome
Paper: Small but mighty: mitochondrial DNA at the centre of retrograde signalling. Eve Harding, et al. Cell Commun Signal. 2026;24(NA). PMC13173781, F3
Pathway figure: mtDNA retrograde signalling
